Slitrk1, Dnm1, Nfasc, L1cam mouse PMID:36085162
Organism: Mus musculus
Type: Gene Ontology causal activity model

Activities:
1. activity of Slitrk1 [PMID 36085162]
   occurs in: prefrontal cortex [PMID 36085162]
   is causally upstream of or within noradrenergic neuron differentiation [PMID 36085162]
2. activity of Slitrk1 [PMID 36085162]
   occurs in: prefrontal cortex [PMID 36085162]
   is causally upstream of or within gene expression [PMID 36085162]
3. activity of Slitrk1 [PMID 36085162]
   occurs in: prefrontal cortex [PMID 36085162]
   is causally upstream of or within norepinephrine metabolic process [PMID 36085162]
4. activity of Slitrk1 [PMID 36085162]
   is causally upstream of or within endocytosis [PMID 36085162]
5. activity of Slitrk1 [PMID 36085162]
   is causally upstream of or within vocalization behavior [PMID 36085162]
6. activity of Slitrk1 [PMID 36085162]
   is causally upstream of or within locomotion [PMID 36085162]
7. activity of Slitrk1 [PMID 36085162]
   is causally upstream of or within multicellular organism growth [PMID 36085162]
8. protein binding, enabled by Slitrk1 [PMID 36085162]
9. protein binding, enabled by Dnm1 [PMID 36085162]
10. protein binding, enabled by Nfasc [PMID 36085162]
11. protein binding, enabled by L1cam [PMID 36085162]
Other statements:
- Slitrk1 (located in varicosity) [PMID 36085162]

Gene products: Dnm1, L1cam, Nfasc, Slitrk1